C (cpd12856) in ModelSEED biochemistry

Synonyms: Carbon

KEGG C06265

Formed in:
- H+ [inside] + C [outside] <=> H+ [outside] + C [inside] (rxn12631)
- ATP + CoA + Palmitate <=> PPi + AMP + C (rxn33911, EC 6.2.1.3)
- ATP + CoA + hexadecenoate <=> PPi + AMP + C (rxn33913, EC 6.2.1.3)
- ATP + CoA + Hexadecadienoic Acid <=> PPi + AMP + C (rxn33914, EC 6.2.1.3)
- ATP + CoA + Hexadecatrienoic Acid <=> PPi + AMP + C (rxn33915, EC 6.2.1.3)
- ATP + CoA + Hexadecatetraenoic Acid <=> PPi + AMP + C (rxn33916, EC 6.2.1.3)
- ATP + CoA + ocdca <=> PPi + AMP + C (rxn33917, EC 6.2.1.3)
- ATP + CoA + octadecenoate <=> PPi + AMP + C (rxn33918, EC 6.2.1.3)
- ATP + CoA + Octadecadienoic Acid <=> PPi + AMP + C (rxn33919, EC 6.2.1.3)
- ATP + CoA + Octadecatrienoic Acid <=> PPi + AMP + C (rxn33920, EC 6.2.1.3)
- ATP + CoA + Stearidonic acid <=> PPi + AMP + C (rxn33921, EC 6.2.1.3)
Consumed in:
- 2 H2O + CTP + 2 Glycerol-3-phosphate + 2 C <=> 2 Phosphate + 2 CoA + CMP + Phosphatidylglycerol (rxn33925, EC 2.3.1.15, 2.3.1.51)
- H2O + CTP + Glycerol-3-phosphate + L-Inositol + 2 C <=> 2 CoA + PPi + CMP + Phosphatidylinositol (rxn33928, EC 2.3.1.15, 2.3.1.51)
- H2O + 4 S-Adenosyl-L-methionine + Glycerol-3-phosphate + 1.97 C <=> Phosphate + 2 CoA + 3 S-Adenosyl-homocysteine + Diacylglyceryl-N,N,N-trimethylhomoserine (rxn33929)
- H2O + CTP + L-Serine + Glycerol-3-phosphate + 2 C <=> 2 CoA + CO2 + PPi + CMP + Phosphatidylethanolamine (rxn33930, EC 2.3.1.15, 2.3.1.51)